Text mining of the figure suggests these Homo sapiens genes: CS, PIK3CA, PIK3CB, PIK3CD, PIK3CG, PIK3R3, PIK3R4, PIK3R5, PIK3R6, PIK3R1, PIK3R2, AKT1, ACTA1, COL6A1, COL6A2, COL6A3, COL6A5, COL6A6, COL7A1, COL8A1, COL8A2, COL9A1, COL9A2, COL9A3, COL10A1, COL11A1, COL11A2, COL12A1, COL13A1, COL14A1, COL15A1, COL16A1, COL17A1, COL18A1, COL19A1, COL20A1, COL21A1, COL22A1, COL23A1, COL24A1, COL25A1, COL26A1, COL27A1, COL28A1, COL1A1, COL1A2, COL4A1, COL4A2, COL4A3, COL4A4, COL4A5, COL4A6, COL5A1, COL5A2, COL5A3, FUT1

Caption: R. bromii-generated acetate reaches the liver through the portal vein and upregulates PI3K/AKT signaling pathway to inhibit the activation of hepatic stellate cells, thereby reducing liver fibrosis caused by C. sinensis
Paper: Ruminococcus bromii-generated acetate alleviated Clonorchis sinensis-induced liver fibrosis in mice. Chun Li, et al. Front Microbiol. 2025;16(NA). PMC11955622, F9
Pathway figure: Ruminococcus bromii-generated acetate alleviated Clonorchis sinensis-induced liver fibrosis in mice
